Regulated entity: TIAM1
Type: protein
Organism: Homo sapiens
Identifier: Q13009
Protein name: Rho guanine nucleotide exchange factor TIAM1

Curated causal relations that act on it:
- PARD3 (Partitioning defective 3 homolog) up-regulates the activity of TIAM1 by binding.
  Evidence (PMID 26084985; Homo sapiens): Par3 definitely connects with endogenous Tiam1 proteins in migrating and invading pancreatic cancer cells, but has no influence on Tiam1, Par6, and aPKC expression (Fig. 3b). Tiam1 definitely connects with endogenous Par3 proteins in migrating and invading pancreatic cancer cells, but has no influence on Par3, Par6, and aPKC expression (Fig. 3c).
- PPP1R9B (Neurabin-2) up-regulates the quantity of TIAM1 by binding.
  Evidence (PMID 12531897; Chlorocebus aethiops, COS-7 cell): Spinophilin binding promotes the plasma membrane localization of Tiam1 and enhances the ability of Tiam1 to activate p70 S6 kinase.
- SMO (Protein smoothened) up-regulates TIAM1 by binding.
  Evidence (PMID 23074268; Homo sapiens, lymphoma cell): This latter work suggested that inactive smo prevents rac1 activation by interacting with the rac guanine nucleotide exchange factor (gef) t-lymphoma invasion and metastasis 1 (tiam1). This smo-tiam1 complex dissociates upon shh-mediated activation of smo, thus allowing tiam1 to activate rac1
  Evidence (PMID 20654717; Homo sapiens, neuron, brain): This latter work suggested that inactive smo prevents rac1 activation by interacting with the rac guanine nucleotide exchange factor (gef) t-lymphoma invasion and metastasis 1 (tiam1). This smo-tiam1 complex dissociates upon shh-mediated activation of smo, thus allowing tiam1 to activate rac1
- SRC (Proto-oncogene tyrosine-protein kinase Src) up-regulates TIAM1 by phosphorylation.
  Evidence (PMID 12810717; Homo sapiens, breast cancer cell): Tiam1 cooperated with src to induce activation of rac1 in vivo and the formation of membrane ruffles.
- CSNK1A1 (Casein kinase I isoform alpha) destabilizes TIAM1 by phosphorylation at Ser329 (DVNAGEGsEFADSGI).
  Evidence (PMID 25124033; Homo sapiens, HEK-293T cell): Phosphorylation of Ser329, Ser334, and Thr340 in Tiam1 is required for its interaction with βTrCP1. The proteolysis of Tiam1 is prevented by βTrCP silencing, inhibition of CK1 and MEK, or mutation of the Tiam1 degron site.
- GRK1 (Rhodopsin kinase GRK1) down-regulates the activity of TIAM1 by phosphorylation.
  Evidence (PMID 20463241; Homo sapiens): For example, RhoK phosphorylates and inhibits TIAM1, STEF, and PAR3; disrupts the polarity complex; and prevents Rac activation ( xref ).
- MEK1/2 (protein family: MAP2K2, MAP2K1) destabilizes TIAM1 by phosphorylation at Ser329 (DVNAGEGsEFADSGI).
  Evidence (PMID 25124033; Homo sapiens, HEK-293T cell): Phosphorylation of Ser329, Ser334, and Thr340 in Tiam1 is required for its interaction with βTrCP1. The proteolysis of Tiam1 is prevented by βTrCP silencing, inhibition of CK1 and MEK, or mutation of the Tiam1 degron site.
- SRC (Proto-oncogene tyrosine-protein kinase Src) down-regulates the activity of TIAM1 by phosphorylation at Tyr384 (DAARQGVyENFRREL).
  Evidence (PMID 19285946; Homo sapiens): Here, we show that Tiam1 is phosphorylated on Y384 by Src.
- SCF-betaTRCP (complex: SKP1, CUL1, BTRC) destabilizes TIAM1 by ubiquitination.
  Evidence (PMID 25124033; Homo sapiens, HEK-293T cell): Phosphorylation of Ser329, Ser334, and Thr340 in Tiam1 is required for its interaction with βTrCP1. The proteolysis of Tiam1 is prevented by βTrCP silencing, inhibition of CK1 and MEK, or mutation of the Tiam1 degron site.